Estradiol (part 34 of 36)
Homo sapiens, Comparative Toxicogenomics Database, MeSH D004958

- 4-(2-phenyl-5,7-bis(trifluoromethyl)pyrazolo(1,5-a)pyrimidin-3-yl)phenol inhibits the reaction [Estradiol results in decreased mitochondrial fission], in Embryonic Stem Cells, Myocytes, Cardiac, Mitochondria (PMID 34023961)
- Estradiol results in decreased mitochondrial fission, in Embryonic Stem Cells, Myocytes, Cardiac, Mitochondria (PMID 34023961)
- 2-(1H-indazol-4-yl)-6-(4-methanesulfonylpiperazin-1-ylmethyl)-4-morpholin-4-ylthieno(3,2-d)pyrimidine inhibits the reaction [[Estradiol affects mitotic cell cycle] which results in increased mitotic S phase], in MCF-7 Cells (PMID 33484789)
- Estradiol affects mitotic cell cycle, in MCF-7 Cells (PMID 33484789)
- [Estradiol affects mitotic cell cycle] which results in increased mitotic S phase, in MCF-7 Cells (PMID 33484789)
- [Estradiol co-treated with Tamoxifen] affects mitotic cell cycle, in MCF-7 Cells (PMID 30664189)
- Estradiol results in increased mitotic cell cycle, in Hep G2 Cells (PMID 26397976)
- Estradiol results in increased mitotic cell cycle, in MCF-7 Cells (PMID 28880708)
- [Fulvestrant co-treated with Estradiol] affects mitotic cell cycle, in Hep G2 Cells (PMID 26397976)
- Fulvestrant inhibits the reaction [[Estradiol affects mitotic cell cycle] which results in increased mitotic S phase], in MCF-7 Cells (PMID 33484789)
- Fulvestrant promotes the reaction [2-(1H-indazol-4-yl)-6-(4-methanesulfonylpiperazin-1-ylmethyl)-4-morpholin-4-ylthieno(3,2-d)pyrimidine inhibits the reaction [[Estradiol affects mitotic cell cycle] which results in increased mitotic S phase]], in MCF-7 Cells (PMID 33484789)
- sodium arsenite inhibits the reaction [Estradiol results in increased mitotic cell cycle], in MCF-7 Cells (PMID 28880708)
- 4-(6-bromo-1,3-benzodioxol-5-yl)-3a,4,5,9b-3H-cyclopenta(c)quinoline inhibits the reaction [[Estradiol affects mitotic cell cycle process] which results in increased mitotic S phase], in Uterus, Cell Line, Tumor (PMID 31468104)
- ESR1 protein alternative form affects the reaction [[Estradiol affects mitotic cell cycle process] which results in increased mitotic S phase], in Uterus, Cell Line, Tumor (PMID 31468104)
- Estradiol affects mitotic cell cycle process, in Uterus, Cell Line, Tumor (PMID 31468104)
- Estradiol affects mitotic cell cycle process, in MCF-7 Cells (PMID 22476901)
- [Estradiol affects mitotic cell cycle process] which results in decreased mitotic G1 phase, in MCF-7 Cells (PMID 22476901)
- [Estradiol affects mitotic cell cycle process] which results in increased mitotic G2 phase, in Uterus, Muscle, Smooth, Cells, Cultured (PMID 33516137)
- [Estradiol affects mitotic cell cycle process] which results in increased mitotic S phase, in Uterus, Cell Line, Tumor (PMID 31468104)
- [Estradiol affects mitotic cell cycle process] which results in increased mitotic S phase, in Uterus, Muscle, Smooth, Cells, Cultured (PMID 33516137)
- [trichostatin A co-treated with Raloxifene Hydrochloride] inhibits the reaction [[Estradiol affects mitotic cell cycle process] which results in decreased mitotic G1 phase], in MCF-7 Cells (PMID 22476901)
- [Estradiol results in increased negative regulation of mitotic cell cycle] which results in increased mitotic G1 phase, in Spleen, Lymphocytes, Cell Line (PMID 32910239)
- Estradiol affects mitotic metaphase, in HCT116 Cells (PMID 36384894)
- 4-(6-bromo-1,3-benzodioxol-5-yl)-3a,4,5,9b-3H-cyclopenta(c)quinoline inhibits the reaction [Estradiol affects mitotic sister chromatid separation], in Colon, Cell Line, Tumor (PMID 36384894)
- 4-(6-bromo-1,3-benzodioxol-5-yl)-3a,4,5,9b-3H-cyclopenta(c)quinoline inhibits the reaction [Estradiol results in increased mitotic sister chromatid separation], in Colon, Cell Line (PMID 36384894)
- Estradiol affects mitotic sister chromatid separation, in HCT116 Cells (PMID 36384894)
- Estradiol affects mitotic sister chromatid separation, in Colon, Cell Line, Tumor (PMID 36384894)
- Estradiol results in increased mitotic sister chromatid separation, in Colon, Cell Line (PMID 36384894)
- GPER1 protein affects the reaction [Estradiol affects mitotic sister chromatid separation], in HCT116 Cells (PMID 36384894)
- afimoxifene inhibits the reaction [[Estradiol results in increased positive regulation of mitotic cell cycle] which results in increased mitotic S phase], in Bile Ducts, Intrahepatic, Cell Line, Tumor (PMID 29890199)
- Estradiol results in increased mitotic S phase, in MCF-7 Cells (PMID 28736785)
- [Estradiol results in increased negative regulation of mitotic cell cycle] which results in decreased mitotic S phase, in Spleen, Lymphocytes, Cell Line (PMID 32910239)
- [Estradiol results in increased positive regulation of mitotic cell cycle] which results in increased mitotic S phase, in Bile Ducts, Intrahepatic, Cell Line, Tumor (PMID 29890199)
- Fulvestrant inhibits the reaction [Estradiol results in increased mitotic S phase], in MCF-7 Cells (PMID 28736785)
- Estradiol affects mitotic spindle pole body duplication, in HCT116 Cells (PMID 36384894)
- Estradiol inhibits the reaction [Colforsin results in increased monoatomic ion transport], in Colon, Cell Line, Tumor (PMID 10991979)
- [[[Tamoxifen results in increased negative regulation of response to drug] which results in decreased susceptibility to Tamoxifen] which affects the susceptibility to broussoflavonol B] inhibits the reaction [[[[Tamoxifen results in increased negative regulation of response to drug] which results in decreased susceptibility to Tamoxifen] which affects the susceptibility to Estradiol] which results in increased negative regulation of apoptotic process], in MCF-7 Cells (PMID 34821461)
- [[[Tamoxifen results in increased negative regulation of response to drug] which results in decreased susceptibility to Tamoxifen] which affects the susceptibility to Estradiol] which results in increased negative regulation of apoptotic process, in MCF-7 Cells (PMID 34821461)
- [[[Tamoxifen results in increased negative regulation of response to drug] which results in decreased susceptibility to Tamoxifen] which affects the susceptibility to G36 compound] inhibits the reaction [[[[Tamoxifen results in increased negative regulation of response to drug] which results in decreased susceptibility to Tamoxifen] which affects the susceptibility to Estradiol] which results in increased negative regulation of apoptotic process], in MCF-7 Cells (PMID 34821461)
- [[AG 1879 co-treated with Fulvestrant] results in decreased susceptibility to Estradiol] which results in increased negative regulation of cell migration, in MCF-7 Cells (PMID 32956863)
- [Chlorogenic Acid co-treated with Estradiol] results in increased negative regulation of cell population proliferation, in MCF-7 Cells (PMID 29899696)
- [geniposidic acid co-treated with Estradiol] results in increased negative regulation of cell population proliferation, in MCF-7 Cells (PMID 29899696)
- [Rutin co-treated with Estradiol] results in increased negative regulation of cell population proliferation, in MCF-7 Cells (PMID 29899696)
- [[perfluorooctanoic acid co-treated with perfluorooctane sulfonic acid co-treated with perfluorohexanesulfonic acid] results in increased negative regulation of estradiol secretion] which results in decreased secretion of Estradiol, in Granulosa Cells, Cells, Cultured (PMID 38603627)
- Acetylcysteine inhibits the reaction [[bisphenol A results in increased negative regulation of estrogen biosynthetic process] which results in decreased abundance of Estradiol], in Placenta, Cell Line (PMID 37944787)
- Acetylcysteine inhibits the reaction [[bisphenol S results in increased negative regulation of estrogen biosynthetic process] which results in decreased abundance of Estradiol], in Placenta, Cell Line (PMID 37944787)
- [bisphenol A results in increased negative regulation of estrogen biosynthetic process] which results in decreased abundance of Estradiol, in Placenta, Cell Line (PMID 37944787)
- [bisphenol S results in increased negative regulation of estrogen biosynthetic process] which results in decreased abundance of Estradiol, in Placenta, Cell Line (PMID 37944787)
- [prochloraz results in increased negative regulation of estrogen biosynthetic process] which results in decreased abundance of Estradiol, in Adrenal Cortex, Cell Line, Tumor (PMID 29100959)
- [prochloraz results in increased negative regulation of estrogen biosynthetic process] which results in decreased secretion of Estradiol, in Adrenal Cortex, Cell Line, Tumor (PMID 29501854)
- Estradiol results in increased negative regulation of ion transmembrane transporter activity, in Astrocytes, Cells, Cultured (PMID 12485400)
- [Estradiol results in increased negative regulation of ion transmembrane transporter activity] which results in decreased uptake of 1-Methyl-4-phenylpyridinium, in Astrocytes, Cells, Cultured (PMID 12485400)
- Estradiol results in increased negative regulation of mitotic cell cycle, in Spleen, Lymphocytes, Cell Line (PMID 32910239)
- Estradiol inhibits the reaction [Dibutyl Phthalate results in increased negative regulation of progesterone secretion], in Ovary, Granulosa Cells, Cell Line, Tumor (PMID 35028925)
- [[[Tamoxifen results in increased negative regulation of response to drug] which results in decreased susceptibility to Tamoxifen] which affects the susceptibility to 2-(2-amino-3-methoxyphenyl)-4H-1-benzopyran-4-one] inhibits the reaction [[[Tamoxifen results in increased negative regulation of response to drug] which results in decreased susceptibility to Tamoxifen] which affects the susceptibility to Estradiol], in MCF-7 Cells (PMID 34821461)
- [[[Tamoxifen results in increased negative regulation of response to drug] which results in decreased susceptibility to Tamoxifen] which affects the susceptibility to 2-(2-amino-3-methoxyphenyl)-4H-1-benzopyran-4-one] inhibits the reaction [[[[Tamoxifen results in increased negative regulation of response to drug] which results in decreased susceptibility to Tamoxifen] which affects the susceptibility to Estradiol] which results in increased positive regulation of cell population proliferation], in MCF-7 Cells (PMID 34821461)
- [[[Tamoxifen results in increased negative regulation of response to drug] which results in decreased susceptibility to Tamoxifen] which affects the susceptibility to 2-(4-morpholinyl)-8-phenyl-4H-1-benzopyran-4-one] inhibits the reaction [[[Tamoxifen results in increased negative regulation of response to drug] which results in decreased susceptibility to Tamoxifen] which affects the susceptibility to Estradiol], in MCF-7 Cells (PMID 34821461)
- [[[Tamoxifen results in increased negative regulation of response to drug] which results in decreased susceptibility to Tamoxifen] which affects the susceptibility to 2-(4-morpholinyl)-8-phenyl-4H-1-benzopyran-4-one] inhibits the reaction [[[[Tamoxifen results in increased negative regulation of response to drug] which results in decreased susceptibility to Tamoxifen] which affects the susceptibility to Estradiol] which results in increased positive regulation of cell population proliferation], in MCF-7 Cells (PMID 34821461)
- [[[Tamoxifen results in increased negative regulation of response to drug] which results in decreased susceptibility to Tamoxifen] which affects the susceptibility to broussoflavonol B] inhibits the reaction [[[Tamoxifen results in increased negative regulation of response to drug] which results in decreased susceptibility to Tamoxifen] which affects the susceptibility to Estradiol], in MCF-7 Cells (PMID 34821461)
- [[[Tamoxifen results in increased negative regulation of response to drug] which results in decreased susceptibility to Tamoxifen] which affects the susceptibility to broussoflavonol B] inhibits the reaction [[[[Tamoxifen results in increased negative regulation of response to drug] which results in decreased susceptibility to Tamoxifen] which affects the susceptibility to Estradiol] which results in decreased expression of BAX mRNA], in MCF-7 Cells (PMID 34821461)
- [[[Tamoxifen results in increased negative regulation of response to drug] which results in decreased susceptibility to Tamoxifen] which affects the susceptibility to broussoflavonol B] inhibits the reaction [[[[Tamoxifen results in increased negative regulation of response to drug] which results in decreased susceptibility to Tamoxifen] which affects the susceptibility to Estradiol] which results in decreased expression of CDH1 mRNA], in MCF-7 Cells (PMID 34821461)
- [[[Tamoxifen results in increased negative regulation of response to drug] which results in decreased susceptibility to Tamoxifen] which affects the susceptibility to broussoflavonol B] inhibits the reaction [[[[Tamoxifen results in increased negative regulation of response to drug] which results in decreased susceptibility to Tamoxifen] which affects the susceptibility to Estradiol] which results in decreased expression of CDKN1A mRNA], in MCF-7 Cells (PMID 34821461)
- [[[Tamoxifen results in increased negative regulation of response to drug] which results in decreased susceptibility to Tamoxifen] which affects the susceptibility to broussoflavonol B] inhibits the reaction [[[[Tamoxifen results in increased negative regulation of response to drug] which results in decreased susceptibility to Tamoxifen] which affects the susceptibility to Estradiol] which results in decreased expression of TP53 mRNA], in MCF-7 Cells (PMID 34821461)
- [[[Tamoxifen results in increased negative regulation of response to drug] which results in decreased susceptibility to Tamoxifen] which affects the susceptibility to broussoflavonol B] inhibits the reaction [[[[Tamoxifen results in increased negative regulation of response to drug] which results in decreased susceptibility to Tamoxifen] which affects the susceptibility to Estradiol] which results in increased expression of BCL2 mRNA], in MCF-7 Cells (PMID 34821461)
- [[[Tamoxifen results in increased negative regulation of response to drug] which results in decreased susceptibility to Tamoxifen] which affects the susceptibility to broussoflavonol B] inhibits the reaction [[[[Tamoxifen results in increased negative regulation of response to drug] which results in decreased susceptibility to Tamoxifen] which affects the susceptibility to Estradiol] which results in increased expression of CCND1 mRNA], in MCF-7 Cells (PMID 34821461)
- [[[Tamoxifen results in increased negative regulation of response to drug] which results in decreased susceptibility to Tamoxifen] which affects the susceptibility to broussoflavonol B] inhibits the reaction [[[[Tamoxifen results in increased negative regulation of response to drug] which results in decreased susceptibility to Tamoxifen] which affects the susceptibility to Estradiol] which results in increased expression of CCNE1 mRNA], in MCF-7 Cells (PMID 34821461)
- [[[Tamoxifen results in increased negative regulation of response to drug] which results in decreased susceptibility to Tamoxifen] which affects the susceptibility to broussoflavonol B] inhibits the reaction [[[[Tamoxifen results in increased negative regulation of response to drug] which results in decreased susceptibility to Tamoxifen] which affects the susceptibility to Estradiol] which results in increased expression of CDH2 mRNA], in MCF-7 Cells (PMID 34821461)
- [[[Tamoxifen results in increased negative regulation of response to drug] which results in decreased susceptibility to Tamoxifen] which affects the susceptibility to broussoflavonol B] inhibits the reaction [[[[Tamoxifen results in increased negative regulation of response to drug] which results in decreased susceptibility to Tamoxifen] which affects the susceptibility to Estradiol] which results in increased expression of ESR1 mRNA alternative form], in MCF-7 Cells (PMID 34821461)
- [[[Tamoxifen results in increased negative regulation of response to drug] which results in decreased susceptibility to Tamoxifen] which affects the susceptibility to broussoflavonol B] inhibits the reaction [[[[Tamoxifen results in increased negative regulation of response to drug] which results in decreased susceptibility to Tamoxifen] which affects the susceptibility to Estradiol] which results in increased expression of ESR1 protein alternative form], in MCF-7 Cells (PMID 34821461)
- [[[Tamoxifen results in increased negative regulation of response to drug] which results in decreased susceptibility to Tamoxifen] which affects the susceptibility to broussoflavonol B] inhibits the reaction [[[[Tamoxifen results in increased negative regulation of response to drug] which results in decreased susceptibility to Tamoxifen] which affects the susceptibility to Estradiol] which results in increased expression of GPER1 mRNA], in MCF-7 Cells (PMID 34821461)
- [[[Tamoxifen results in increased negative regulation of response to drug] which results in decreased susceptibility to Tamoxifen] which affects the susceptibility to broussoflavonol B] inhibits the reaction [[[[Tamoxifen results in increased negative regulation of response to drug] which results in decreased susceptibility to Tamoxifen] which affects the susceptibility to Estradiol] which results in increased expression of GPER1 protein], in MCF-7 Cells (PMID 34821461)
- [[[Tamoxifen results in increased negative regulation of response to drug] which results in decreased susceptibility to Tamoxifen] which affects the susceptibility to broussoflavonol B] inhibits the reaction [[[[Tamoxifen results in increased negative regulation of response to drug] which results in decreased susceptibility to Tamoxifen] which affects the susceptibility to Estradiol] which results in increased expression of MMP2 mRNA], in MCF-7 Cells (PMID 34821461)
- [[[Tamoxifen results in increased negative regulation of response to drug] which results in decreased susceptibility to Tamoxifen] which affects the susceptibility to broussoflavonol B] inhibits the reaction [[[[Tamoxifen results in increased negative regulation of response to drug] which results in decreased susceptibility to Tamoxifen] which affects the susceptibility to Estradiol] which results in increased expression of MMP9 mRNA], in MCF-7 Cells (PMID 34821461)
- [[[Tamoxifen results in increased negative regulation of response to drug] which results in decreased susceptibility to Tamoxifen] which affects the susceptibility to broussoflavonol B] inhibits the reaction [[[[Tamoxifen results in increased negative regulation of response to drug] which results in decreased susceptibility to Tamoxifen] which affects the susceptibility to Estradiol] which results in increased phosphorylation of MAPK1 protein], in MCF-7 Cells (PMID 34821461)
- [[[Tamoxifen results in increased negative regulation of response to drug] which results in decreased susceptibility to Tamoxifen] which affects the susceptibility to broussoflavonol B] inhibits the reaction [[[[Tamoxifen results in increased negative regulation of response to drug] which results in decreased susceptibility to Tamoxifen] which affects the susceptibility to Estradiol] which results in increased phosphorylation of MAPK3 protein], in MCF-7 Cells (PMID 34821461)
- [[[Tamoxifen results in increased negative regulation of response to drug] which results in decreased susceptibility to Tamoxifen] which affects the susceptibility to broussoflavonol B] inhibits the reaction [[[[Tamoxifen results in increased negative regulation of response to drug] which results in decreased susceptibility to Tamoxifen] which affects the susceptibility to Estradiol] which results in increased positive regulation of cell migration], in MCF-7 Cells (PMID 34821461)
- [[[Tamoxifen results in increased negative regulation of response to drug] which results in decreased susceptibility to Tamoxifen] which affects the susceptibility to broussoflavonol B] inhibits the reaction [[[[Tamoxifen results in increased negative regulation of response to drug] which results in decreased susceptibility to Tamoxifen] which affects the susceptibility to Estradiol] which results in increased positive regulation of cell population proliferation], in MCF-7 Cells (PMID 34821461)
- [[[Tamoxifen results in increased negative regulation of response to drug] which results in decreased susceptibility to Tamoxifen] which affects the susceptibility to broussoflavonol B] inhibits the reaction [[[[Tamoxifen results in increased negative regulation of response to drug] which results in decreased susceptibility to Tamoxifen] which affects the susceptibility to Estradiol] which results in increased positive regulation of G1/S transition of mitotic cell cycle], in MCF-7 Cells (PMID 34821461)
- [[Tamoxifen results in increased negative regulation of response to drug] which results in decreased susceptibility to Tamoxifen] which affects the susceptibility to Estradiol, in MCF-7 Cells (PMID 34821461)
- [[[Tamoxifen results in increased negative regulation of response to drug] which results in decreased susceptibility to Tamoxifen] which affects the susceptibility to Estradiol] which results in decreased expression of BAX mRNA, in MCF-7 Cells (PMID 34821461)
- [[[Tamoxifen results in increased negative regulation of response to drug] which results in decreased susceptibility to Tamoxifen] which affects the susceptibility to Estradiol] which results in decreased expression of CDH1 mRNA, in MCF-7 Cells (PMID 34821461)
- [[[Tamoxifen results in increased negative regulation of response to drug] which results in decreased susceptibility to Tamoxifen] which affects the susceptibility to Estradiol] which results in decreased expression of CDKN1A mRNA, in MCF-7 Cells (PMID 34821461)
- [[[Tamoxifen results in increased negative regulation of response to drug] which results in decreased susceptibility to Tamoxifen] which affects the susceptibility to Estradiol] which results in decreased expression of TP53 mRNA, in MCF-7 Cells (PMID 34821461)
- [[[Tamoxifen results in increased negative regulation of response to drug] which results in decreased susceptibility to Tamoxifen] which affects the susceptibility to Estradiol] which results in increased expression of BCL2 mRNA, in MCF-7 Cells (PMID 34821461)
- [[[Tamoxifen results in increased negative regulation of response to drug] which results in decreased susceptibility to Tamoxifen] which affects the susceptibility to Estradiol] which results in increased expression of CCND1 mRNA, in MCF-7 Cells (PMID 34821461)
- [[[Tamoxifen results in increased negative regulation of response to drug] which results in decreased susceptibility to Tamoxifen] which affects the susceptibility to Estradiol] which results in increased expression of CCNE1 mRNA, in MCF-7 Cells (PMID 34821461)
- [[[Tamoxifen results in increased negative regulation of response to drug] which results in decreased susceptibility to Tamoxifen] which affects the susceptibility to Estradiol] which results in increased expression of CDH2 mRNA, in MCF-7 Cells (PMID 34821461)
- [[[Tamoxifen results in increased negative regulation of response to drug] which results in decreased susceptibility to Tamoxifen] which affects the susceptibility to Estradiol] which results in increased expression of ESR1 mRNA alternative form, in MCF-7 Cells (PMID 34821461)
- [[[Tamoxifen results in increased negative regulation of response to drug] which results in decreased susceptibility to Tamoxifen] which affects the susceptibility to Estradiol] which results in increased expression of ESR1 protein alternative form, in MCF-7 Cells (PMID 34821461)
- [[[Tamoxifen results in increased negative regulation of response to drug] which results in decreased susceptibility to Tamoxifen] which affects the susceptibility to Estradiol] which results in increased expression of GPER1 mRNA, in MCF-7 Cells (PMID 34821461)
- [[[Tamoxifen results in increased negative regulation of response to drug] which results in decreased susceptibility to Tamoxifen] which affects the susceptibility to Estradiol] which results in increased expression of GPER1 protein, in MCF-7 Cells (PMID 34821461)
- [[[Tamoxifen results in increased negative regulation of response to drug] which results in decreased susceptibility to Tamoxifen] which affects the susceptibility to Estradiol] which results in increased expression of MMP2 mRNA, in MCF-7 Cells (PMID 34821461)
- [[[Tamoxifen results in increased negative regulation of response to drug] which results in decreased susceptibility to Tamoxifen] which affects the susceptibility to Estradiol] which results in increased expression of MMP9 mRNA, in MCF-7 Cells (PMID 34821461)
- [[[Tamoxifen results in increased negative regulation of response to drug] which results in decreased susceptibility to Tamoxifen] which affects the susceptibility to Estradiol] which results in increased phosphorylation of MAPK1 protein, in MCF-7 Cells (PMID 34821461)
- [[[Tamoxifen results in increased negative regulation of response to drug] which results in decreased susceptibility to Tamoxifen] which affects the susceptibility to Estradiol] which results in increased phosphorylation of MAPK3 protein, in MCF-7 Cells (PMID 34821461)
- [[[Tamoxifen results in increased negative regulation of response to drug] which results in decreased susceptibility to Tamoxifen] which affects the susceptibility to Estradiol] which results in increased positive regulation of cell migration, in MCF-7 Cells (PMID 34821461)
- [[[Tamoxifen results in increased negative regulation of response to drug] which results in decreased susceptibility to Tamoxifen] which affects the susceptibility to Estradiol] which results in increased positive regulation of cell population proliferation, in MCF-7 Cells (PMID 34821461)
- [[[Tamoxifen results in increased negative regulation of response to drug] which results in decreased susceptibility to Tamoxifen] which affects the susceptibility to Estradiol] which results in increased positive regulation of G1/S transition of mitotic cell cycle, in MCF-7 Cells (PMID 34821461)
- [[[Tamoxifen results in increased negative regulation of response to drug] which results in decreased susceptibility to Tamoxifen] which affects the susceptibility to G36 compound] inhibits the reaction [[[Tamoxifen results in increased negative regulation of response to drug] which results in decreased susceptibility to Tamoxifen] which affects the susceptibility to Estradiol], in MCF-7 Cells (PMID 34821461)
- [[[Tamoxifen results in increased negative regulation of response to drug] which results in decreased susceptibility to Tamoxifen] which affects the susceptibility to G36 compound] inhibits the reaction [[[[Tamoxifen results in increased negative regulation of response to drug] which results in decreased susceptibility to Tamoxifen] which affects the susceptibility to Estradiol] which results in decreased expression of BAX mRNA], in MCF-7 Cells (PMID 34821461)
- [[[Tamoxifen results in increased negative regulation of response to drug] which results in decreased susceptibility to Tamoxifen] which affects the susceptibility to G36 compound] inhibits the reaction [[[[Tamoxifen results in increased negative regulation of response to drug] which results in decreased susceptibility to Tamoxifen] which affects the susceptibility to Estradiol] which results in decreased expression of CDH1 mRNA], in MCF-7 Cells (PMID 34821461)
- [[[Tamoxifen results in increased negative regulation of response to drug] which results in decreased susceptibility to Tamoxifen] which affects the susceptibility to G36 compound] inhibits the reaction [[[[Tamoxifen results in increased negative regulation of response to drug] which results in decreased susceptibility to Tamoxifen] which affects the susceptibility to Estradiol] which results in decreased expression of CDKN1A mRNA], in MCF-7 Cells (PMID 34821461)
- [[[Tamoxifen results in increased negative regulation of response to drug] which results in decreased susceptibility to Tamoxifen] which affects the susceptibility to G36 compound] inhibits the reaction [[[[Tamoxifen results in increased negative regulation of response to drug] which results in decreased susceptibility to Tamoxifen] which affects the susceptibility to Estradiol] which results in decreased expression of TP53 mRNA], in MCF-7 Cells (PMID 34821461)
- [[[Tamoxifen results in increased negative regulation of response to drug] which results in decreased susceptibility to Tamoxifen] which affects the susceptibility to G36 compound] inhibits the reaction [[[[Tamoxifen results in increased negative regulation of response to drug] which results in decreased susceptibility to Tamoxifen] which affects the susceptibility to Estradiol] which results in increased expression of BCL2 mRNA], in MCF-7 Cells (PMID 34821461)
- [[[Tamoxifen results in increased negative regulation of response to drug] which results in decreased susceptibility to Tamoxifen] which affects the susceptibility to G36 compound] inhibits the reaction [[[[Tamoxifen results in increased negative regulation of response to drug] which results in decreased susceptibility to Tamoxifen] which affects the susceptibility to Estradiol] which results in increased expression of CCND1 mRNA], in MCF-7 Cells (PMID 34821461)
- [[[Tamoxifen results in increased negative regulation of response to drug] which results in decreased susceptibility to Tamoxifen] which affects the susceptibility to G36 compound] inhibits the reaction [[[[Tamoxifen results in increased negative regulation of response to drug] which results in decreased susceptibility to Tamoxifen] which affects the susceptibility to Estradiol] which results in increased expression of CCNE1 mRNA], in MCF-7 Cells (PMID 34821461)
